BHLHE22 (Homo sapiens): relations recorded in Comparative Toxicogenomics Database
This database curates links between chemicals and genes. Its gene-to-gene pairs are inferred by rule, often only because both genes are linked to the same chemical, so the cited papers may not show a direct effect.

BHLHE22 is affected by (+)-catechin [PMID 24763279]; CGP 52608 [PMID 28238834]; aflatoxin B1 [PMID 27153756]; arsenite(3-) [PMID 23974009]; benzo[a]pyrene [PMID 27901495]; bis(2-ethylhexyl) phthalate [PMID 31163220]; bisphenol A [PMID 31601247]; cytarabine [PMID 21198554]; entinostat [PMID 27188386]; ethyl methanesulfonate [PMID 23649840]; methyl methanesulfonate [PMID 23649840]; nickel atom [PMID 24768652]; sodium arsenite [PMID 28589171]; valproic acid [PMID 25979313, 28001369, 29154799].
BHLHE22 is in a complex with RORA.